SDA1 (SGD:S000003477)
Organism: Saccharomyces cerevisiae S288C
Type: Gene Ontology causal activity model

Annotated activities:
- SDA1 acts in ribosomal large subunit biogenesis [PMID 15107621]
- SDA1 acts in ribosomal large subunit export from nucleus [PMID 15107621]
- SDA1 acts in traversing start control point of mitotic cell cycle [PMID 11160833]
- SDA1 has no recorded molecular function [GO_REF:0000015]
Other statements:
- SDA1 (located in nucleus) [PMID 10704371]